An enzyme

Reaction
- [E1 ubiquitin-activating enzyme]-S-ubiquitinyl-L-cysteine + [acceptor protein]-L-lysine = [E1 ubiquitin-activating enzyme]-L-cysteine + [acceptor protein]-N6-monoubiquitinyl-L-lysine (overall reaction)
- (1a) [E1 ubiquitin-activating enzyme]-S-ubiquitinyl-L-cysteine + [this enzyme]-L-cysteine = [E1 ubiquitin-activating enzyme]-L-cysteine + [(E3-independent) ubiquitin-conjugating enzyme]-S-monoubiquitinyl-L-cysteine
- (1b) [(E3-independent) E2 ubiquitin-conjugating E2 enzyme]-S-monoubiquitinyl-L-cysteine + [acceptor protein]-L-lysine = [this enzyme]-L-cysteine + [acceptor protein]-N6-monoubiquitinyl-L-lysine

Substrates
- [E1 ubiquitin-activating enzyme]-S-ubiquitinyl-L-cysteine; [acceptor protein]-L-lysine; [this enzyme]-L-cysteine; [(E3-independent) E2 ubiquitin-conjugating E2 enzyme]-S-monoubiquitinyl-L-cysteine

Products
- [E1 ubiquitin-activating enzyme]-L-cysteine; [acceptor protein]-N6-monoubiquitinyl-L-lysine; [(E3-independent) ubiquitin-conjugating enzyme]-S-monoubiquitinyl-L-cysteine; [this enzyme]-L-cysteine

Name of this enzyme: (E3-independent) E2 ubiquitin-conjugating enzyme
EC 2.3.2.24
Class: Transferases > Acyltransferases > Aminoacyltransferases
Systematic name: [E1 ubiquitin-activating enzyme]-S-ubiquitinyl-L-cysteine:L-lysine ubiquitinyl transferase ([E3 ubiquitin transferase]-independent)
Also called: E2-230K; UBE2O; E3-independent ubiquitin-conjugating enzyme E2

Comment
- The enzyme transfers a single ubiquitin directly from an ubiquitinated E1 ubiquitin-activating enzyme to itself, and on to a lysine residue of the acceptor protein without involvement of E3 ubiquitin transferases (cf. EC 2.3.2.26, EC 2.3.2.27). It forms a labile ubiquitin adduct in the presence of E1, ubiquitin, and Mg2+-ATP and catalyses the conjugation of ubiquitin to protein substrates, independently of E3. This transfer has only been observed with small proteins. In vitro a transfer to small acceptors (e.g. L-lysine, N-acetyl-L-lysine methyl ester) has been observed [1].

Orthologs
- ubiquitin-conjugating enzyme E2 O (UBE2O, K10581): human UBE2O; Arabidopsis AT1G53023, AT1G53025, UBC23, PHO2, UBC25

History
- EC 2.3.2.24 created 2015

References
- Pickart CM and Rose IA. Functional heterogeneity of ubiquitin carrier proteins. J Biol Chem 260:1573-81 (1985) PMID:2981864
- Hoeller D et al. E3-independent monoubiquitination of ubiquitin-binding proteins. Mol Cell 26:891-8 (2007) PMID:17588522
- Ramanathan HN et al. Monoubiquitination of EEA1 regulates endosome fusion and trafficking. Cell Biosci 3:24 (2013) PMID:23701900
